Reaction: 7(S)-hydroperoxy-17(R)-hydroxydocosahexaenoic acid (MNXM114469) = H(+) (MNXM1) + 17R-hydroxy-(4Z,7Z,10Z,13Z,15E,19Z)-docosahexaenoate (MNXM33735) + O2 (MNXM735438)
Mass and charge balanced.

The same reaction in each source database:
- MetaCyc: 17(R)-HDoHE + dioxygen => (7S,17R)-17-hydroxy-7-hydroperoxydocosahexaenoate
- ModelSEED: O2 + (4Z,7E,10Z,13Z,15Z,17R,19Z)-17-hydroxydocosa 4,7,10,13,15,19-hexaenoate = (4Z,7S,8E,10Z,13Z,15E,17R,19Z)-7-hydroperoxy17-hydroxydocosa-4,8,10,13,15,19-hexaenoate

Names: arachidonate 5-lipoxygenase
EC numbers: 1.13.11.34 (arachidonate 5-lipoxygenase)
Source identifiers: MetaCyc RXN66-499, ModelSEED rxn42667
MetaNetX MNXR123768
